Curated chemical-gene interactions, Comparative Toxicogenomics Database
Organism: Homo sapiens

The compound results in decreased activity of protein:
- FAAH, FAAH2 (PMID 29017758)

Compound: ASP8477 (MeSH C000632156)
